pathway: beta-Alanine metabolism

ModelSEED model template for human. Each reaction is followed by the functional roles that bring it into a model.

L-Aspartate + H+ => CO2 + beta-Alanine (rxn00346; conditional)
  requires: Aspartate 1-decarboxylase (EC 4.1.1.11) OR glutamate decarboxylase (EC 4.1.1.15)
ATP + L-Lysine + beta-Alanine <=> PPi + AMP + H+ + beta-Alanyl-L-lysine (rxn00659; conditional)
  requires: carnosine synthase (EC 6.3.2.11)
H2O + beta-Alanyl-L-lysine <=> L-Lysine + beta-Alanine (rxn00660; conditional)
  requires: Xaa-Arg dipeptidase (EC 3.4.13.4)
ATP + L-Arginine + beta-Alanine <=> PPi + AMP + H+ + beta-Alanyl-L-arginine (rxn00661; conditional)
  requires: carnosine synthase (EC 6.3.2.11)
H2O + beta-Alanyl-L-arginine <=> L-Arginine + beta-Alanine (rxn02766; conditional)
  requires: Xaa-Arg dipeptidase (EC 3.4.13.4)
ATP + beta-Alanine + Pantoate => PPi + AMP + H+ + PAN (rxn01791; conditional)
  requires: Pantoate--beta-alanine ligase (EC 6.3.2.1)
H2O + N-Acetyl-beta-alanine <=> Acetate + beta-Alanine (rxn00658; conditional)
ATP + beta-Alanine + 1-Methylhistidine <=> PPi + AMP + H+ + Anserine (rxn02352; conditional)
  requires: carnosine synthase (EC 6.3.2.11)
H2O + Anserine <=> beta-Alanine + 1-Methylhistidine (rxn02353; conditional)
FAD + Propionyl-CoA <=> Acrylyl-CoA + FADH2 (rxn00673; conditional)
H2O + NAD + 3-Oxopropanoate <=> NADH + 2 H+ + Malonate (rxn01172; conditional)
H2O + NADP + 3-Oxopropanoate <=> NADPH + 2 H+ + Malonate (rxn01173; conditional)
H2O + O2 + 1,3-Propanediamine <=> NH3 + H2O2 + 3-Aminopropanal (rxn02250; conditional)
NADH + 2 H+ + beta-Alanine <=> H2O + NAD + 3-Aminopropanal (rxn00653; conditional)
  requires: Aldehyde dehydrogenase (EC 1.2.1.3)
H2O + beta-Alanyl-L-arginine <=> beta-Alanine + D-Arginine (rxn15437; gapfilling)